(2S)-1-(2-amino-3,5-dihydroxy-4-methylbenzoyl)-4-propylidenepyrrolidine-2-carboxy-[SibD non-ribosomal peptide synthase] (cpd48792) in ModelSEED biochemistry

formula C30H44N5O12PR2S, charge 0; SMILES *[NH2+][C@@H](COP(=O)([O-])OCC(C)(C)[C@@H](O)C(=O)NCCC(=O)NCCSC(=O)[C@@H]1C/C(=C/CC)CN1C(=O)c1cc(O)c(C)c(O)c1N)C(*)=O

MetaCyc Intermediate-SibD

Formed in:
- 35-Di-OH-MA-SibE-Proteins + (2S)-4-propylidenepyrrolidine-2-carboxy-[SibD non-ribosomal peptide synthase] <=> ACP + (2S)-1-(2-amino-3,5-dihydroxy-4-methylbenzoyl)-4-propylidenepyrrolidine-2-carboxy-[SibD non-ribosomal peptide synthase] (rxn57849)
Consumed in:
- NADPH + H+ + (2S)-1-(2-amino-3,5-dihydroxy-4-methylbenzoyl)-4-propylidenepyrrolidine-2-carboxy-[SibD non-ribosomal peptide synthase] <=> NADP + (5E,7S,8R)-8,11,13-trihydroxy-12-methyl-5-propylidene-3,9-diazatricyclo[8.4.0.03,7]tetradeca-1(14),10,12-trien-2-one + a holo SibD non-ribosomal peptide synthase (rxn57568)